Air Pollutants (part 59 of 72)
Homo sapiens, Comparative Toxicogenomics Database, MeSH D000393

- [Air Pollutants results in increased abundance of Particulate Matter] which results in decreased expression of SUN2 mRNA (PMID 38156290)
- [Air Pollutants results in increased abundance of Particulate Matter] which results in decreased expression of SUOX mRNA (PMID 38156290)
- [Air Pollutants results in increased abundance of [Acrolein co-treated with methacrylaldehyde co-treated with alpha-pinene co-treated with Ozone]] which results in increased expression of SUPT20H mRNA (PMID 32699268)
- [Air Pollutants results in increased abundance of Nitrogen Oxides] which affects the methylation of SUPT3H gene (PMID 34941772)
- [Smoke results in increased abundance of Air Pollutants] which affects the expression of SUPT5H mRNA (PMID 38245732)
- [Air Pollutants results in increased abundance of Particulate Matter] which results in increased expression of SUPT6H mRNA (PMID 37586242)
- [Air Pollutants results in increased abundance of Ozone] which affects the expression of SURF6 mRNA (PMID 35430440)
- [Air Pollutants results in increased abundance of Particulate Matter] which results in decreased expression of SUSD1 mRNA (PMID 37586242)
- [Air Pollutants results in increased abundance of Ozone] which affects the expression of SUSD2 mRNA (PMID 35430440)
- [Air Pollutants results in increased abundance of Particulate Matter analog] which results in decreased expression of SUSD2 mRNA (PMID 38156290)
- [Air Pollutants results in increased abundance of Particulate Matter] which results in decreased expression of SUSD2 mRNA (PMID 38156290)
- [Air Pollutants results in increased abundance of Particulate Matter] which results in increased expression of SUSD2 mRNA (PMID 37586242)
- [Air Pollutants results in increased abundance of Particulate Matter] which results in decreased expression of SUSD5 mRNA (PMID 37586242)
- [Air Pollutants results in increased abundance of Ozone] which affects the expression of SUSD6 mRNA (PMID 35430440)
- [Air Pollutants results in increased abundance of Particulate Matter] which results in decreased expression of SUV39H2 mRNA (PMID 37586242)
- [Air Pollutants results in increased abundance of [Acrolein co-treated with methacrylaldehyde co-treated with alpha-pinene co-treated with Ozone]] which results in decreased expression of SVEP1 mRNA (PMID 32699268)
- [Air Pollutants results in increased abundance of Particulate Matter analog] which results in decreased expression of SVEP1 mRNA (PMID 38156290)
- [Air Pollutants results in increased abundance of Particulate Matter] which results in decreased expression of SVEP1 mRNA (PMID 38156290)
- [Air Pollutants results in increased abundance of [Acrolein co-treated with methacrylaldehyde co-treated with alpha-pinene co-treated with Ozone]] which results in increased oxidation of SVIL mRNA (PMID 32699268)
- [Air Pollutants results in increased abundance of Ozone] which affects the expression of SVIL mRNA (PMID 35430440)
- [[Coal results in increased abundance of Smoke] which results in increased abundance of Air Pollutants] which results in decreased expression of SVIP mRNA (PMID 26468118)
- [Air Pollutants results in increased abundance of [Acrolein co-treated with methacrylaldehyde co-treated with alpha-pinene co-treated with Ozone]] which results in increased oxidation of SWAP70 mRNA (PMID 32699268)
- [Air Pollutants results in increased abundance of Particulate Matter] which results in decreased expression of SWAP70 mRNA (PMID 37586242)
- [Air Pollutants results in increased abundance of [Acrolein co-treated with methacrylaldehyde co-treated with alpha-pinene co-treated with Ozone]] which results in increased expression of SWT1 mRNA (PMID 32699268)
- [Air Pollutants results in increased abundance of Particulate Matter] which results in increased expression of SYAP1 mRNA (PMID 34015297)
- [Air Pollutants results in increased abundance of Particulate Matter] which results in decreased expression of SYBU mRNA (PMID 37586242)
- [Smoke results in increased abundance of Air Pollutants] which results in increased expression of SYBU mRNA (PMID 38245732)
- [Air Pollutants results in increased abundance of Particulate Matter] which results in decreased expression of SYCE1L mRNA (PMID 38156290)
- [Air Pollutants results in increased abundance of Particulate Matter] which results in increased expression of SYDE2 mRNA (PMID 38156290)
- [Air Pollutants results in increased abundance of Particulate Matter analog] which results in decreased expression of SYNC mRNA (PMID 38156290)
- [Air Pollutants results in increased abundance of Particulate Matter] which results in decreased expression of SYNC mRNA (PMID 37586242, 38156290)
- [[Vehicle Emissions results in increased abundance of Air Pollutants] which results in increased abundance of Carbon Dioxide] which affects the expression of SYNCRIP mRNA (PMID 29980036)
- [[Vehicle Emissions results in increased abundance of Air Pollutants] which results in increased abundance of Particulate Matter] which affects the expression of SYNCRIP mRNA (PMID 29980036)
- [Air Pollutants results in increased abundance of Nitrogen Dioxide] which affects the methylation of SYNE1 gene (PMID 38723642)
- [Air Pollutants results in increased abundance of Particulate Matter] which affects the methylation of SYNE1 gene (PMID 38723642)
- [Air Pollutants results in increased abundance of Particulate Matter] which results in increased expression of SYNE1 mRNA (PMID 38156290)
- [Air Pollutants results in increased abundance of [Acrolein co-treated with methacrylaldehyde co-treated with alpha-pinene co-treated with Ozone]] which results in decreased expression of SYNE2 mRNA (PMID 32699268)
- [Air Pollutants results in increased abundance of Particulate Matter] which results in increased expression of SYNE2 mRNA (PMID 37586242)
- [Smoke results in increased abundance of Air Pollutants] which results in increased expression of SYNE2 mRNA (PMID 38245732)
- [Smoke results in increased abundance of Air Pollutants] which results in decreased expression of SYNGR1 mRNA (PMID 38245732)
- [Air Pollutants results in increased abundance of Particulate Matter] which results in decreased expression of SYNGR3 mRNA (PMID 38156290)
- [Smoke results in increased abundance of Air Pollutants] which results in increased expression of SYNJ2BP mRNA (PMID 38245732)
- [Air Pollutants results in increased abundance of Particulate Matter] which results in increased expression of SYNJ2BP-COX16 mRNA (PMID 38156290)
- [Air Pollutants results in increased abundance of [Acrolein co-treated with methacrylaldehyde co-treated with alpha-pinene co-treated with Ozone]] which results in increased oxidation of SYNM mRNA (PMID 32699268)
- [Air Pollutants results in increased abundance of Particulate Matter] which results in decreased expression of SYNM mRNA (PMID 37586242)
- [Air Pollutants results in increased abundance of Particulate Matter analog] which results in decreased expression of SYNPO mRNA (PMID 38156290)
- [Air Pollutants results in increased abundance of Particulate Matter] which results in decreased expression of SYNPO mRNA (PMID 38156290)
- [Smoke results in increased abundance of Air Pollutants] which results in decreased expression of SYNPO2 mRNA (PMID 38245732)
- [Air Pollutants results in increased abundance of Particulate Matter] which results in decreased expression of SYNPO2L mRNA (PMID 37586242)
- [Air Pollutants results in increased abundance of Ozone] which affects the expression of SYNRG mRNA (PMID 35430440)
- [Air Pollutants results in increased abundance of Particulate Matter] which results in decreased expression of SYPL1 mRNA (PMID 37586242)
- [Air Pollutants results in increased abundance of Particulate Matter] which results in decreased expression of SYPL2 mRNA (PMID 37586242)
- [Air Pollutants results in increased abundance of [Acrolein co-treated with methacrylaldehyde co-treated with alpha-pinene co-treated with Ozone]] which results in increased oxidation of SYS1 mRNA (PMID 32699268)
- [Air Pollutants results in increased abundance of Particulate Matter analog] which results in decreased expression of SYT11 mRNA (PMID 38156290)
- [Air Pollutants results in increased abundance of Particulate Matter] which results in decreased expression of SYT11 mRNA (PMID 38156290)
- [Air Pollutants results in increased abundance of [Acrolein co-treated with methacrylaldehyde co-treated with alpha-pinene co-treated with Ozone]] which results in increased oxidation of SYT12 mRNA (PMID 32699268)
- [Air Pollutants results in increased abundance of Particulate Matter analog] which results in decreased expression of SYT12 mRNA (PMID 38156290)
- [Air Pollutants results in increased abundance of Particulate Matter] which results in decreased expression of SYT12 mRNA (PMID 38156290)
- [Air Pollutants results in increased abundance of Particulate Matter] which results in increased expression of SYT14 mRNA (PMID 38156290)
- [Air Pollutants results in increased abundance of Particulate Matter] which results in decreased expression of SYT17 mRNA (PMID 38156290)
- [Air Pollutants results in increased abundance of Particulate Matter] which results in increased expression of SYT5 mRNA (PMID 37586242)
- [Smoke results in increased abundance of Air Pollutants] which results in increased expression of SYT5 mRNA (PMID 38245732)
- [Air Pollutants results in increased abundance of Particulate Matter] which results in increased expression of SYT7 mRNA (PMID 37586242, 38156290)
- [Air Pollutants results in increased abundance of Particulate Matter analog] which results in decreased expression of SYT8 mRNA (PMID 38156290)
- [Air Pollutants results in increased abundance of Particulate Matter] which results in decreased expression of SYT8 mRNA (PMID 38156290)
- [Air Pollutants results in increased abundance of Ozone] which affects the expression of SYTL3 mRNA (PMID 35430440)
- [Air Pollutants results in increased abundance of [Acrolein co-treated with methacrylaldehyde co-treated with alpha-pinene co-treated with Ozone]] which results in decreased expression of SYTL4 mRNA (PMID 32699268)
- [[Coal results in increased abundance of Smoke] which results in increased abundance of Air Pollutants] which results in decreased expression of SYTL4 mRNA (PMID 26468118)
- [Smoke results in increased abundance of Air Pollutants] which results in increased expression of SYVN1 mRNA (PMID 38245732)
- [Air Pollutants results in increased abundance of Ozone] which affects the expression of SZT2 mRNA (PMID 35430440)
- [TAB2 mRNA affects the susceptibility to [Air Pollutants results in increased abundance of Particulate Matter]] which results in increased expression of TAB2 protein (PMID 34331613, 34331613)
- [TAB2 mRNA affects the susceptibility to [Air Pollutants results in increased abundance of Particulate Matter]] which results in increased expression of TNF mRNA (PMID 34331613)
- [TAB2 mRNA affects the susceptibility to [Air Pollutants results in increased abundance of Particulate Matter]] which results in increased expression of TNF protein (PMID 34331613)
- [Air Pollutants results in increased abundance of Particulate Matter] which results in increased expression of TAC4 mRNA (PMID 37586242)
- [Air Pollutants results in increased abundance of [Acrolein co-treated with methacrylaldehyde co-treated with alpha-pinene co-treated with Ozone]] which results in increased expression of TACC2 mRNA (PMID 32699268)
- [Air Pollutants results in increased abundance of [Acrolein co-treated with methacrylaldehyde co-treated with alpha-pinene co-treated with Ozone]] which results in increased oxidation of TACC3 mRNA (PMID 32699268)
- [Air Pollutants results in increased abundance of Particulate Matter] which results in decreased expression of TACC3 mRNA (PMID 38156290)
- [Air Pollutants results in increased abundance of Particulate Matter] which results in decreased expression of TACSTD2 mRNA (PMID 38156290)
- [Air Pollutants results in increased abundance of [Acrolein co-treated with methacrylaldehyde co-treated with alpha-pinene co-treated with Ozone]] which results in increased oxidation of TADA2A mRNA (PMID 32699268)
- [Air Pollutants results in increased abundance of [Acrolein co-treated with methacrylaldehyde co-treated with alpha-pinene co-treated with Ozone]] which results in decreased expression of and results in increased oxidation of TADA3 mRNA (PMID 32699268)
- [Air Pollutants results in increased abundance of [Acrolein co-treated with methacrylaldehyde co-treated with alpha-pinene co-treated with Ozone]] which results in decreased expression of TAF1 mRNA (PMID 32699268)
- [Air Pollutants results in increased abundance of Ozone] which affects the expression of TAF1 mRNA (PMID 35430440)
- [Air Pollutants results in increased abundance of Ozone] which affects the expression of TAF12 mRNA (PMID 35430440)
- [Air Pollutants results in increased abundance of Particulate Matter] which results in decreased expression of TAF13 mRNA (PMID 37586242)
- [Air Pollutants results in increased abundance of Ozone] which affects the expression of TAF15 mRNA (PMID 35430440)
- [Air Pollutants results in increased abundance of Particulate Matter] which results in decreased expression of TAF1A mRNA (PMID 37586242)
- [Air Pollutants results in increased abundance of Particulate Matter] which results in increased expression of TAF1A mRNA (PMID 38156290)
- [Air Pollutants results in increased abundance of Particulate Matter] which results in decreased expression of TAF1B mRNA (PMID 37586242)
- [[Coal results in increased abundance of Smoke] which results in increased abundance of Air Pollutants] which results in decreased expression of TAF1B mRNA (PMID 26468118)
- [Air Pollutants results in increased abundance of Ozone] which affects the expression of TAF1D mRNA (PMID 35430440)
- [[Coal results in increased abundance of Smoke] which results in increased abundance of Air Pollutants] which results in decreased expression of TAF1D mRNA (PMID 26468118)
- [Air Pollutants results in increased abundance of Ozone] which affects the expression of TAF4 mRNA (PMID 35430440)
- [Air Pollutants results in increased abundance of Particulate Matter] which affects the methylation of and affects the expression of TAF5 mRNA (PMID 33212358)
- [Air Pollutants results in increased abundance of [Acrolein co-treated with methacrylaldehyde co-treated with alpha-pinene co-treated with Ozone]] which results in increased expression of TAF6 mRNA (PMID 32699268)
- [Air Pollutants results in increased abundance of Particulate Matter] which results in decreased expression of TAF6L mRNA (PMID 38156290)
- [Air Pollutants results in increased abundance of Particulate Matter] which results in decreased expression of TAF7 mRNA (PMID 37586242)
- [Air Pollutants results in increased abundance of Ozone] which affects the expression of TAF8 mRNA (PMID 35430440)
- [Air Pollutants results in increased abundance of Particulate Matter] which affects the methylation of and affects the expression of TAF8 mRNA (PMID 33212358)
- [Air Pollutants results in increased abundance of Particulate Matter] which results in increased expression of TAF8 mRNA (PMID 37586242)
- [Air Pollutants results in increased abundance of [Acrolein co-treated with methacrylaldehyde co-treated with alpha-pinene co-treated with Ozone]] which results in increased oxidation of TAGLN mRNA (PMID 32699268)
- [Air Pollutants results in increased abundance of Particulate Matter] which results in decreased expression of TAGLN2 mRNA (PMID 38156290, 38200189)
- [Air Pollutants results in increased abundance of Particulate Matter] which results in decreased expression of TALDO1 mRNA (PMID 37586242)
- [Air Pollutants results in increased abundance of Particulate Matter] which results in increased expression of TAMM41 mRNA (PMID 38156290)
- [Air Pollutants results in increased abundance of Ozone] which affects the expression of TANC2 mRNA (PMID 35430440)
- [Air Pollutants results in increased abundance of [Acrolein co-treated with methacrylaldehyde co-treated with alpha-pinene co-treated with Ozone]] which results in decreased expression of TAOK2 mRNA (PMID 32699268)
- [Air Pollutants results in increased abundance of Particulate Matter] which results in increased expression of TAOK2 mRNA (PMID 37586242)
- [Air Pollutants results in increased abundance of [Acrolein co-treated with methacrylaldehyde co-treated with alpha-pinene co-treated with Ozone]] which results in increased oxidation of TAP1 mRNA (PMID 32699268)
- [Air Pollutants results in increased abundance of Particulate Matter] which results in increased expression of TAPBP mRNA (PMID 37586242)
- [Air Pollutants results in increased abundance of Particulate Matter] which results in decreased expression of TAPBPL mRNA (PMID 38156290)
- [Air Pollutants results in increased abundance of Particulate Matter analog] which results in increased expression of TAPT1 mRNA (PMID 38156290)
- [Air Pollutants results in increased abundance of Particulate Matter] which results in increased expression of TAPT1 mRNA (PMID 38156290)
- [Air Pollutants results in increased abundance of Particulate Matter] which results in decreased expression of TARBP2 mRNA (PMID 37586242)
- [Air Pollutants results in increased abundance of [Acrolein co-treated with methacrylaldehyde co-treated with alpha-pinene co-treated with Ozone]] which results in increased expression of TARDBP mRNA (PMID 32699268)
- [Air Pollutants results in increased abundance of [Acrolein co-treated with methacrylaldehyde co-treated with alpha-pinene co-treated with Ozone]] which results in increased oxidation of TARS1 mRNA (PMID 32699268)
- [Air Pollutants results in increased abundance of Ozone] which affects the expression of TAS1R3 mRNA (PMID 35430440)
- [Air Pollutants results in increased abundance of Particulate Matter] which results in increased expression of TAS2R13 mRNA (PMID 37586242)
- [Air Pollutants results in increased abundance of Ozone] which affects the expression of TAS2R19 mRNA (PMID 35430440)
- [Air Pollutants results in increased abundance of Particulate Matter] which results in increased expression of TAS2R3 mRNA (PMID 37586242)
- [Air Pollutants results in increased abundance of Particulate Matter] which results in increased expression of TAS2R50 mRNA (PMID 37586242)
- [Air Pollutants results in increased abundance of [Acrolein co-treated with methacrylaldehyde co-treated with alpha-pinene co-treated with Ozone]] which results in increased oxidation of TASOR mRNA (PMID 32699268)
- [Air Pollutants results in increased abundance of Ozone] which affects the expression of TASP1 mRNA (PMID 35430440)
- [Air Pollutants results in increased abundance of [Acrolein co-treated with methacrylaldehyde co-treated with alpha-pinene co-treated with Ozone]] which results in increased oxidation of TATDN1 mRNA (PMID 32699268)
- [Air Pollutants results in increased abundance of Ozone] which affects the expression of TATDN1 mRNA (PMID 35430440)
- [Air Pollutants results in increased abundance of Particulate Matter] which results in increased expression of TATDN1 mRNA (PMID 38156290)
- [Air Pollutants results in increased abundance of [Acrolein co-treated with methacrylaldehyde co-treated with alpha-pinene co-treated with Ozone]] which results in increased oxidation of TATDN3 mRNA (PMID 32699268)
- [Air Pollutants results in increased abundance of Particulate Matter] which results in increased expression of TATDN3 mRNA (PMID 38156290)
- [Air Pollutants results in increased abundance of Particulate Matter] which results in decreased expression of TAX1BP1 mRNA (PMID 37586242)
- [Smoke results in increased abundance of Air Pollutants] which results in decreased expression of TAX1BP3 mRNA (PMID 38245732)
- [Air Pollutants results in increased abundance of Particulate Matter] which results in decreased expression of TBATA mRNA (PMID 38200189)
- [Air Pollutants results in increased abundance of [Acrolein co-treated with methacrylaldehyde co-treated with alpha-pinene co-treated with Ozone]] which results in increased oxidation of TBC1D1 mRNA (PMID 32699268)
- [Air Pollutants results in increased abundance of Ozone] which affects the expression of TBC1D1 mRNA (PMID 35430440)
- [Air Pollutants results in increased abundance of Ozone] which affects the expression of TBC1D10B mRNA (PMID 35430440)
- [Air Pollutants results in increased abundance of Ozone] which affects the expression of TBC1D10C mRNA (PMID 35430440)
- [Air Pollutants results in increased abundance of Particulate Matter] which results in decreased expression of TBC1D12 mRNA (PMID 37586242)
- [Air Pollutants results in increased abundance of [Acrolein co-treated with methacrylaldehyde co-treated with alpha-pinene co-treated with Ozone]] which results in decreased expression of and results in increased oxidation of TBC1D14 mRNA (PMID 32699268)
- [Air Pollutants results in increased abundance of Ozone] which affects the expression of TBC1D14 mRNA (PMID 35430440)
- [Air Pollutants results in increased abundance of [Acrolein co-treated with methacrylaldehyde co-treated with alpha-pinene co-treated with Ozone]] which results in increased oxidation of TBC1D15 mRNA (PMID 32699268)
- [Air Pollutants results in increased abundance of Particulate Matter] which results in decreased expression of TBC1D15 mRNA (PMID 37586242)
- [Air Pollutants results in increased abundance of [Acrolein co-treated with methacrylaldehyde co-treated with alpha-pinene co-treated with Ozone]] which results in increased oxidation of TBC1D16 mRNA (PMID 32699268)
- [Air Pollutants results in increased abundance of Ozone] which affects the expression of TBC1D17 mRNA (PMID 35430440)
- [Air Pollutants results in increased abundance of Particulate Matter] which results in decreased expression of TBC1D19 mRNA (PMID 37586242)
- [Air Pollutants results in increased abundance of Particulate Matter] which results in decreased expression of TBC1D2 mRNA (PMID 38156290)
- [Air Pollutants results in increased abundance of Ozone] which affects the expression of TBC1D22A mRNA (PMID 35430440)
- [Air Pollutants results in increased abundance of [Acrolein co-treated with methacrylaldehyde co-treated with alpha-pinene co-treated with Ozone]] which results in increased oxidation of TBC1D23 mRNA (PMID 32699268)
- [Air Pollutants results in increased abundance of Particulate Matter] which results in decreased expression of TBC1D23 mRNA (PMID 37586242)
- [Air Pollutants results in increased abundance of Particulate Matter] which results in decreased expression of TBC1D27P mRNA (PMID 38200189)
- [Air Pollutants results in increased abundance of Particulate Matter] which results in decreased expression of TBC1D4 mRNA (PMID 37586242)
- [Air Pollutants results in increased abundance of [Acrolein co-treated with methacrylaldehyde co-treated with alpha-pinene co-treated with Ozone]] which results in increased oxidation of TBC1D5 mRNA (PMID 32699268)
- [Air Pollutants results in increased abundance of Ozone] which affects the expression of TBC1D7 mRNA (PMID 35430440)
- [Air Pollutants results in increased abundance of Particulate Matter] which results in decreased expression of TBC1D8-AS1 mRNA (PMID 38156290)
- [Air Pollutants results in increased abundance of Particulate Matter] which results in decreased expression of TBC1D8B mRNA (PMID 37586242)
- [Air Pollutants results in increased abundance of Particulate Matter] which results in decreased expression of TBC1D9 mRNA (PMID 37586242)
- [Air Pollutants results in increased abundance of [Acrolein co-treated with methacrylaldehyde co-treated with alpha-pinene co-treated with Ozone]] which results in increased oxidation of TBC1D9B mRNA (PMID 32699268)
- [Air Pollutants results in increased abundance of Particulate Matter] which results in decreased expression of TBCA mRNA (PMID 37586242)
- [Air Pollutants results in increased abundance of Particulate Matter] which results in decreased expression of TBCC mRNA (PMID 37586242)
- [Air Pollutants results in increased abundance of Particulate Matter] which results in decreased expression of TBCCD1 mRNA (PMID 37586242)
- [Air Pollutants results in increased abundance of [Acrolein co-treated with methacrylaldehyde co-treated with alpha-pinene co-treated with Ozone]] which results in increased expression of TBCD mRNA (PMID 32699268)
- [Air Pollutants results in increased abundance of Ozone] which affects the expression of TBCEL mRNA (PMID 35430440)
- [Air Pollutants results in increased abundance of Particulate Matter] which results in decreased expression of TBCEL mRNA (PMID 37586242)
- [Air Pollutants results in increased abundance of Particulate Matter] which results in decreased expression of TBCK mRNA (PMID 37586242)
- [Air Pollutants results in increased abundance of [Acrolein co-treated with methacrylaldehyde co-treated with alpha-pinene co-treated with Ozone]] which results in increased oxidation of TBK1 mRNA (PMID 32699268)
- [Air Pollutants results in increased abundance of Particulate Matter] which results in decreased expression of TBK1 protein (PMID 31669364)
- [Air Pollutants results in increased abundance of Particulate Matter] which results in increased expression of TBKBP1 mRNA (PMID 37586242)
- [Air Pollutants results in increased abundance of Particulate Matter] which results in decreased expression of TBL1XR1 mRNA (PMID 38156290)
- [Air Pollutants results in increased abundance of [Acrolein co-treated with methacrylaldehyde co-treated with alpha-pinene co-treated with Ozone]] which results in increased oxidation of TBL3 mRNA (PMID 32699268)
- [Air Pollutants results in increased abundance of Ozone] which affects the expression of TBL3 mRNA (PMID 35430440)
- [Air Pollutants results in increased abundance of Particulate Matter] which results in decreased expression of TBPL1 mRNA (PMID 37586242)
- [Air Pollutants results in increased abundance of Particulate Matter] which results in increased expression of TBX1 mRNA (PMID 37586242)
- [Air Pollutants results in increased abundance of Particulate Matter] which results in increased expression of TBX2 mRNA (PMID 38156290)
- [[Coal results in increased abundance of Smoke] which results in increased abundance of Air Pollutants] which results in increased expression of TBX5 mRNA (PMID 26468118)
- [Air Pollutants results in increased abundance of Particulate Matter] which results in increased expression of TBX6 mRNA (PMID 37586242)
- [Air Pollutants results in increased abundance of Ozone] which affects the expression of TBXAS1 mRNA (PMID 35430440)
- [Air Pollutants results in increased abundance of Particulate Matter] which results in decreased expression of TCAF1 mRNA (PMID 37586242)
- [Air Pollutants results in increased abundance of Particulate Matter analog] which results in increased expression of TCEA1 mRNA (PMID 38156290)
- [Air Pollutants results in increased abundance of Particulate Matter] which results in increased expression of TCEA1 mRNA (PMID 38156290)
- [Air Pollutants results in increased abundance of [Acrolein co-treated with methacrylaldehyde co-treated with alpha-pinene co-treated with Ozone]] which results in decreased expression of TCEAL1 mRNA (PMID 32699268)
- [Air Pollutants results in increased abundance of Particulate Matter] which results in decreased expression of TCEAL1 mRNA (PMID 37586242)
- [Air Pollutants results in increased abundance of Particulate Matter] which results in decreased expression of TCEAL3 mRNA (PMID 37586242)
- [Air Pollutants results in increased abundance of Particulate Matter] which results in decreased expression of TCEAL4 mRNA (PMID 37586242)
- [Air Pollutants results in increased abundance of Particulate Matter] which results in decreased expression of TCEAL7 mRNA (PMID 37586242)
- [Air Pollutants results in increased abundance of Particulate Matter] which results in increased expression of TCEAL7 mRNA (PMID 38156290)
- [Air Pollutants results in increased abundance of Particulate Matter] which results in decreased expression of TCEAL8 mRNA (PMID 37586242)
- [Air Pollutants results in increased abundance of Particulate Matter] which results in decreased expression of TCEAL9 mRNA (PMID 37586242)
- [Air Pollutants results in increased abundance of Ozone] which affects the expression of TCEANC2 mRNA (PMID 35430440)
- [Air Pollutants results in increased abundance of [Acrolein co-treated with methacrylaldehyde co-treated with alpha-pinene co-treated with Ozone]] which results in increased oxidation of TCERG1 mRNA (PMID 32699268)
- [Air Pollutants results in increased abundance of [Acrolein co-treated with methacrylaldehyde co-treated with alpha-pinene co-treated with Ozone]] which results in increased expression of and results in increased oxidation of TCF12 mRNA (PMID 32699268)
- [Air Pollutants results in increased abundance of Particulate Matter] which results in decreased expression of TCF12 mRNA (PMID 37586242)
- [Air Pollutants results in increased abundance of Particulate Matter] which results in decreased expression of TCF15 mRNA (PMID 38200189)
- [Air Pollutants results in increased abundance of Particulate Matter] which results in increased expression of TCF15 mRNA (PMID 37586242)
- [Air Pollutants results in increased abundance of [Acrolein co-treated with methacrylaldehyde co-treated with alpha-pinene co-treated with Ozone]] which results in increased oxidation of TCF19 mRNA (PMID 32699268)
- [Air Pollutants results in increased abundance of [Acrolein co-treated with methacrylaldehyde co-treated with alpha-pinene co-treated with Ozone]] which results in increased oxidation of TCF25 mRNA (PMID 32699268)
- [Air Pollutants results in increased abundance of Ozone] which affects the expression of TCF25 mRNA (PMID 35430440)
- [Air Pollutants results in increased abundance of [Acrolein co-treated with methacrylaldehyde co-treated with alpha-pinene co-treated with Ozone]] which affects the expression of TCF4 mRNA (PMID 32699268)
